BUR2 (SGD:S000004216)
Organism: Saccharomyces cerevisiae S288C
Type: Gene Ontology causal activity model

Annotated activities:
- BUR2 has cyclin-dependent protein serine/threonine kinase regulator activity [PMID 10982824]
- BUR2 acts in DNA-templated transcription termination (part of sno(s)RNA transcription) [PMID 23109428]
- BUR2 acts in transcription elongation by RNA polymerase II [PMID 10982824]
Other statements:
- BUR2 (located in nucleus) [PMID 14562095]
- BUR2 (part of cyclin-dependent protein kinase holoenzyme complex) [PMID 10982824]